EC 1.14.99.12: androst-4-ene-3,17-dione monooxygenase

Reaction catalysed:
- androst-4-ene-3,17-dione + AH2 + O2 = testololactone + A + H2O
Other names: 4-androstene-3,17-dione monooxygenase; androst-4-ene-3,17-dione 17-oxidoreductase; androstene-3,17-dione hydroxylase; androstenedione monooxygenase
Comments:
- Has a wide specificity.
- A single enzyme from Cylindrocarpon radicicola (EC 1.14.13.54) catalyzes both this reaction and that catalyzed by EC 1.14.99.4.
Class: Oxidoreductases (EC 1.-.-.-) > Acting on paired donors, with incorporation or reduction of molecular oxygen. The oxygen incorporated need not be derived from O2 (EC 1.14.-.-) > Miscellaneous (EC 1.14.99.-)
Rhea reactions: androst-4-ene-3,17-dione + AH2 + O2 = testololactone + A + H2O (RHEA:22696)
